MNXR145959: phosphatidylglycerol transport via ABC system (n-C18:0, periplasm)

Reaction: H(+) (MNXM1) [side 1] + ADP (MNXM40333) [side 1] + Phosphatidylglycerol dioctadecanoyl (MNXM737494) [side 2] + phosphate (MNXM9) [side 1] = ATP (MNXM3) [side 1] + Phosphatidylglycerol dioctadecanoyl (MNXM737494) [side 1] + H2O (WATER) [side 1]
Mass and charge balanced. Transport between compartments.
Compounds:
- H(+) (MNXM1; mnx:PROTON), H, charge 1, SMILES [H+]
- ADP (MNXM40333; chebi:456216), C10H12N5O10P2, charge -3, SMILES NC1=NC=NC2=C1N=CN2[C@@H]1O[C@H](COP(=O)([O-])OP(=O)([O-])[O-])[C@@H](O)[C@H]1O
- Phosphatidylglycerol dioctadecanoyl (MNXM737494; seedM:cpd15540)
- phosphate (MNXM9; chebi:43474), HO4P, charge -2, SMILES [H]OP(=O)([O-])[O-]
- ATP (MNXM3; chebi:30616), C10H12N5O13P3, charge -4, SMILES NC1=NC=NC2=C1N=CN2[C@@H]1O[C@H](COP(=O)([O-])OP(=O)([O-])OP(=O)([O-])[O-])[C@@H](O)[C@H]1O
- H2O (WATER; mnx:WATER), H2O, charge 0, SMILES [H]O[H]

The same reaction in each source database:
- ModelSEED rxn09090 (phosphatidylglycerol transport via ABC system (n-C18:0, periplasm); PG180abcpp; phosphatidylglycerol transport via ABC system (n-C18:0)): H2O [inside] + ATP [inside] + Phosphatidylglycerol dioctadecanoyl [inside] = ADP [inside] + Phosphate [inside] + H+ [inside] + Phosphatidylglycerol dioctadecanoyl [outside]
